# two-component-system connector protein SafA
KEGG ortholog K23236
Symbol: safA

Pathways:
- Two-component system (map02020)

Genes in model organisms:
- Escherichia coli K-12 MG1655: safA

References:
- Eguchi Y et al. B1500, a small membrane protein, connects the two-component systems EvgS/EvgA and PhoQ/PhoP in Escherichia coli. Proc Natl Acad Sci U S A 104:18712-7 (2007) PMID:17998538
